4-aminobutyrate--2-oxoglutarate transaminase
Rhea reaction RHEA:23352

Enzyme classification: EC 2.6.1.19, 4-aminobutyrate--2-oxoglutarate transaminase
Equation: 4-aminobutanoate + 2-oxoglutarate = succinate semialdehyde + L-glutamate
Left side:
- 4-aminobutanoate [γ-aminobutyric acid zwitterion]: CHEBI:59888; formula C4H9NO2, charge 0; SMILES [NH3+]CCCC(=O)[O-]
- 2-oxoglutarate [2-oxoglutarate(2−)]: CHEBI:16810; formula C5H4O5, charge -2; SMILES O=C([O-])CCC(=O)C(=O)[O-]
Right side:
- succinate semialdehyde [4-oxobutanoate]: CHEBI:57706; formula C4H5O3, charge -1; SMILES O=CCCC(=O)[O-]
- L-glutamate [L-glutamate(1−)]: CHEBI:29985; formula C5H8NO4, charge -1; SMILES [NH3+][C@@H](CCC(=O)[O-])C(=O)[O-]
Reaction SMILES (left to right): [NH3+]CCCC(=O)[O-].O=C([O-])CCC(=O)C(=O)[O-]>>O=CCCC(=O)[O-].[NH3+][C@@H](CCC(=O)[O-])C(=O)[O-]
Status: approved, chemically balanced.
Gene Ontology function: GO:0034386 4-aminobutyrate:2-oxoglutarate transaminase activity
Cross-references: Reactome R-HSA-916855.4; EcoCyc GABATRANSAM-RXN; MetaCyc GABATRANSAM-RXN; KEGG R01648

Enzymes curated in Swiss-Prot (19 proteins, 18 organisms):
- Escherichia coli (strain K12): gabT, 4-aminobutyrate aminotransferase GabT (P22256; physiological direction left-to-right; experimental; PMID:15723541, PMID:30498244, PMID:12446648); puuE, 4-aminobutyrate aminotransferase PuuE (P50457; physiological direction left-to-right; experimental; PMID:20639325, PMID:15590624)
- Homo sapiens (Human): ABAT, 4-aminobutyrate aminotransferase, mitochondrial (P80404; physiological direction left-to-right; experimental; PMID:10407778, PMID:15528998)
- Rattus norvegicus (Rat): Abat, 4-aminobutyrate aminotransferase, mitochondrial (P50554; physiological direction left-to-right; experimental; PMID:10447691, PMID:10989446)
- Saccharomyces cerevisiae (strain ATCC 204508 / S288c) (Baker's yeast): UGA1, 4-aminobutyrate aminotransferase (P17649; experimental; PMID:17355287, PMID:3888627)
- Schizosaccharomyces pombe (strain 972 / ATCC 24843) (Fission yeast): uga1, 4-aminobutyrate aminotransferase (O13837; experimental; PMID:17355287)
- Aspergillus nidulans (strain FGSC A4 / ATCC 38163 / CBS 112.46 / NRRL 194 / M139) (Emericella nidulans): gatA, 4-aminobutyrate aminotransferase (P14010)
- Bacillus subtilis (strain 168): gabT, Probable 4-aminobutyrate aminotransferase (P94427)
- Bos taurus (Bovine): ABAT, 4-aminobutyrate aminotransferase, mitochondrial (Q9BGI0; physiological direction left-to-right; by similarity)
- Caenorhabditis elegans: gta-1, Probable 4-aminobutyrate aminotransferase, mitochondrial (Q21217)
- Dictyostelium discoideum (Social amoeba): gabT, 4-aminobutyrate aminotransferase (Q55FI1)
- Kluyveromyces lactis (strain ATCC 8585 / CBS 2359 / DSM 70799 / NBRC 1267 / NRRL Y-1140 / WM37) (Yeast) (Candida sphaerica): KLLA0F20548g, 4-aminobutyrate aminotransferase (Q6CJ86; by similarity)
- Mus musculus (Mouse): Abat, 4-aminobutyrate aminotransferase, mitochondrial (P61922; physiological direction left-to-right; by similarity)
- Mycobacterium bovis (strain ATCC BAA-935 / AF2122/97): gabT, 4-aminobutyrate aminotransferase (P63505)
- Mycobacterium leprae (strain TN): gabT, 4-aminobutyrate aminotransferase (P40829)
- Mycobacterium tuberculosis (strain ATCC 25618 / H37Rv): gabT, 4-aminobutyrate aminotransferase (P9WQ79)
- Mycobacterium tuberculosis (strain CDC 1551 / Oshkosh): gabT, 4-aminobutyrate aminotransferase (P9WQ78)
- Mycosarcoma maydis (Corn smut fungus) (Ustilago maydis): GATA, 4-aminobutyrate aminotransferase (P49604)
- Sus scrofa (Pig): ABAT, 4-aminobutyrate aminotransferase, mitochondrial (P80147; physiological direction left-to-right; by similarity)

Literature: PMID:2254272, PMID:29188330
